MNXR185545: type 2 galactoside alpha-(1,2)-fucosyltransferase

Reaction: GDP + a Lewis y epitope = GDP-beta-L-fucose + CPD-8594
Not balanced or not checked.
EC numbers: 2.4.1.344 (type 2 galactoside alpha-(1,2)-fucosyltransferase)

The same reaction in each source database:
- ModelSEED rxn44114: GDP-beta-L-fucose + CPD-8594 = GDP + Antigen-Ley
